Pnpla7 (MGI:MGI:2385325)
GO-CAM causal activity model. Organism: Mus musculus.

Annotated activities:
- Pnpla7 has not phosphatidylcholine lysophospholipase A1 activity [direct assay: PMID 22326266]
- Pnpla7 has phosphatidylcholine lysophospholipase A1 activity [direct assay: PMID 22326266]
Other statements:
- Pnpla7 (located in endoplasmic reticulum) [direct assay: PMID 22326266]